MNXR148371: (gibberellin-44),2-oxoglutarate:oxygen oxidoreductase

Reaction: 2-oxoglutarate + gibberellin A44 + O2 = CO2 + succinate + gibberellin A19 + H2O
Mass and charge balanced.
Compounds:
- 2-oxoglutarate (MNXM1368744; chebi:16810), C5H4O5, charge -2, SMILES O=C([O-])CCC(=O)C(=O)[O-]
- gibberellin A44 (MNXM734158; chebi:143955), C20H26O6, charge -2, SMILES C=C1C[C@]23C[C@@]1(O)CC[C@H]2[C@]1(CO)CCC[C@@](C)(C(=O)[O-])[C@H]1[C@@H]3C(=O)[O-]
- O2 (MNXM735438; chebi:15379), O2, charge 0, SMILES O=O
- CO2 (MNXM13; chebi:16526), CO2, charge 0, SMILES O=C=O
- succinate (MNXM25; chebi:30031), C4H4O4, charge -2, SMILES O=C([O-])CCC(=O)[O-]
- gibberellin A19 (MNXM732858; chebi:58587), C20H24O6, charge -2, SMILES C=C1C[C@]23C[C@@]1(O)CC[C@H]2[C@]1(C=O)CCC[C@@](C)(C(=O)[O-])[C@H]1[C@@H]3C(=O)[O-]
- H2O (WATER; mnx:WATER), H2O, charge 0, SMILES [H]O[H]
EC numbers: 1.14.11; 1.14.11.12 (gibberellin-44 dioxygenase)

The same reaction in each source database:
- KEGG R03806 ((gibberellin-44),2-oxoglutarate:oxygen oxidoreductase): Gibberellin A44 diacid + 2-Oxoglutarate + Oxygen <=> Gibberellin A19 + Succinate + CO2 + H2O
- MetaCyc RXN1F-168: gibberellin44 (open lactone form) + 2-oxoglutarate + dioxygen => gibberellin A19 + succinate + CO2 + H2O
- Rhea 16033: gibberellin A44 + 2-oxoglutarate + O2 = gibberellin A19 + succinate + CO2 + H2O
- SABIO-RK 3563: O2 + 2-Oxoglutarate + Gibberellin A44 diacid = H2O + CO2 + Succinate + Gibberellin A19
- ModelSEED rxn02697 ((Gibberellin-44),2-oxoglutarate:oxygen oxidoreductase; (gibberellin-44), 2-oxoglutarate:oxygen oxidoreductase; (gibberellin-44),2-oxoglutarate:oxygen oxidoreductase; R03806; gibberellin-44 dioxygenase; oxygenase, gibberellin A44 oxidase): O2 + 2-Oxoglutarate + Gibberellin A44 diacid = H2O + CO2 + Succinate + Gibberellin 19
